Target: AGL
Organism: Homo sapiens
Identifier: P35573
Protein name: Glycogen debranching enzyme

Regulation collected from pathway and interaction resources:
1. NHLRC1 (E3 ubiquitin-protein ligase NHLRC1) inhibits AGL [HPRD, SIGNOR; PMID 17908927]
2. AR (Androgen receptor) regulates transcription of AGL [HTRIdb; PMID 20610535]
3. ESR1 (Estrogen receptor) induces transcription of AGL [HTRI, HTRIdb, DoRothEA confidence D; PMID 20034404]

Intercellular roles and location: ecm, extracellular, intracellular, transmembrane